Prostaglandin signalling
Organism: Homo sapiens
Source: CellChatDB v2

Ligand -> receptor pairs (+ joins subunits):
- PGD2 (made or released through PTGDS) -> PTGDR (non-protein signaling; PMID 34949672, 21508345)
- PGD2 (made or released through PTGDS) -> PTGDR2 (non-protein signaling; PMID 34949672, 21508345)
- PGE2 (made or released through PTGES) -> PTGER1 (non-protein signaling; PMID 34949672, 21508345)
- PGE2 (made or released through PTGES2) -> PTGER1 (non-protein signaling; PMID 34949672, 21508345)
- PGE2 (made or released through PTGES3) -> PTGER1 (non-protein signaling; PMID 34949672, 21508345)
- PGE2 (made or released through PTGES) -> PTGER2 (non-protein signaling; PMID 34949672, 21508345)
- PGE2 (made or released through PTGES2) -> PTGER2 (non-protein signaling; PMID 34949672, 21508345)
- PGE2 (made or released through PTGES3) -> PTGER2 (non-protein signaling; PMID 34949672, 21508345)
- PGE2 (made or released through PTGES) -> PTGER3 (non-protein signaling; PMID 34949672, 21508345)
- PGE2 (made or released through PTGES2) -> PTGER3 (non-protein signaling; PMID 34949672, 21508345)
- PGE2 (made or released through PTGES3) -> PTGER3 (non-protein signaling; PMID 34949672, 21508345)
- PGE2 (made or released through PTGES) -> PTGER4 (non-protein signaling; PMID 34949672, 21508345)
- PGE2 (made or released through PTGES2) -> PTGER4 (non-protein signaling; PMID 34949672, 21508345)
- PGE2 (made or released through PTGES3) -> PTGER4 (non-protein signaling; PMID 34949672, 21508345)
- PGD2 (made or released through AKR1C3) -> PTGFR (non-protein signaling; PMID 34949672, 21508345)
- PGF2a (made or released through CBR1) -> PTGFR (non-protein signaling; PMID 34949672, 21508345)
- PGF2a (made or released through PRXL2B) -> PTGFR (non-protein signaling; PMID 34949672, 21508345)
- PGI2 (made or released through PTGIS) -> PTGIR (non-protein signaling; PMID 34949672, 21508345)
- TXA2 (made or released through TBXAS1) -> TBXA2R (non-protein signaling; PMID 34949672, 9087816)
- PGD2 (made or released through AKR1C3) -> PTGDR2 (non-protein signaling)

Ligand-side genes: AKR1C3 (Aldo-keto reductase family 1 member C3); CBR1 (Carbonyl reductase [NADPH] 1); PRXL2B (Prostamide/prostaglandin F synthase); PTGDS (Prostaglandin-H2 D-isomerase); PTGES (Prostaglandin E synthase); PTGES2 (Prostaglandin E synthase 2); PTGES3 (Prostaglandin E synthase 3); PTGIS (Prostacyclin synthase); TBXAS1 (Thromboxane-A synthase)
Receptor genes: PTGDR (Prostaglandin D2 receptor); PTGDR2 (Prostaglandin D2 receptor 2); PTGER1 (Prostaglandin E2 receptor EP1 subtype); PTGER2 (Prostaglandin E2 receptor EP2 subtype); PTGER3 (Prostaglandin E2 receptor EP3 subtype); PTGER4 (Prostaglandin E2 receptor EP4 subtype); PTGFR (Prostaglandin F2-alpha receptor); PTGIR (Prostacyclin receptor); TBXA2R (Thromboxane A2 receptor)